A compound

## Properties
  Formula: C15H12O3S
  Exact mass: 272.0507
  Mol weight: 272.319

Name of this compound: 1-Phenyl-3-(phenylsulfonyl)-2-propen-1-one
KEGG compound C15077
Also called: 3-(Phenylsulfonyl)acrylophenone

## Cross-references
  PubChem: 17396074
  ChEBI: 73960
  NIKKAJI: J1.215.453D
